Reaction: 3-D-glucuronosyl-N2,6-disulfo-beta-D-glucosamine glucuronohydrolase
KEGG reaction R04512

Equation:
3-D-Glucuronosyl-N2,6-disulfo-beta-D-glucosamine + H2O <=> N,6-O-Disulfo-D-glucosamine + D-Glucuronate

Compounds:
  H2O (C00001, H2O)
  D-Glucuronate (C00191, C6H10O7)
  N,6-O-Disulfo-D-glucosamine (C03789, C6H13NO11S2)
  3-D-Glucuronosyl-N2,6-disulfo-beta-D-glucosamine (C04674, C12H21NO17S2)

Substrate-product pairs:
  D-Glucuronate / 3-D-Glucuronosyl-N2,6-disulfo-beta-D-glucosamine (RC00049)
  N,6-O-Disulfo-D-glucosamine / 3-D-Glucuronosyl-N2,6-disulfo-beta-D-glucosamine (RC00049)

Enzymes:
  glucuronosyl-disulfoglucosamine glucuronidase (EC 3.2.1.56)

Comment:
  Same as: R06143

Cross-references:
  RHEA: 15076
